transcriptional regulatory protein UME1
KEGG ortholog K26246
Symbol: UME1

Functional classification
KEGG Orthology (KO) > Brite Hierarchies > Protein families: genetic information processing > Chromosome and associated proteins
Chromosome and associated proteins > Eukaryotic type > Histone modification proteins > HDAC complexes > Other HDAC associated proteins

Genes in model organisms
Saccharomyces cerevisiae (budding yeast): WTM2, WTM1, UME1

Cross-references
COG: COG2319
GO: 0003714 0042393

References
Mallory MJ and Strich R. Ume1p represses meiotic gene transcription in Saccharomyces cerevisiae through interaction with the histone deacetylase Rpd3p. J Biol Chem 278:44727-34 (2003) PMID:12954623
